thiocyanate(in) = thiocyanate(out)
Rhea reaction RHEA:75347

Left side:
- thiocyanate (inside): CHEBI:18022; formula CNS, charge -1; SMILES N#C[S-]
Right side:
- thiocyanate (outside): CHEBI:18022; formula CNS, charge -1; SMILES N#C[S-]
Reaction SMILES (left to right): N#C[S-]>>N#C[S-]
Status: approved, transport across a membrane, chemically balanced.

Enzymes curated in Swiss-Prot (36 proteins, 10 organisms):
- Homo sapiens (Human): CLIC1, Chloride intracellular channel protein 1 (O00299; experimental; PMID:16339885); CLCN1, Chloride channel protein 1 (P35523; experimental; PMID:9122265, PMID:9565403); SLC1A4, Neutral amino acid transporter A (P43007; experimental; PMID:8910405); CLCN2, Chloride channel protein 2 (P51788; by similarity); CLDN17, Claudin-17 (P56750; experimental; PMID:26194246); SLC1A5, Neutral amino acid transporter B(0) (Q15758; by similarity); SLC26A7, Anion exchange transporter (Q8TE54; by similarity); CLIC4, Chloride intracellular channel protein 4 (Q9Y696; by similarity)
- Mus musculus (Mouse): Slc1a4, Neutral amino acid transporter A (O35874; by similarity); Slc1a5, Neutral amino acid transporter B(0) (P51912; by similarity); Clcn1, Chloride channel protein 1 (Q64347; by similarity); Cldn17, Claudin-17 (Q8BXA6; by similarity); Slc26a7, Anion exchange transporter (Q8R2Z3; experimental; PMID:32726161); Clic4, Chloride intracellular channel protein 4 (Q9QYB1; by similarity); Clcn2, Chloride channel protein 2 (Q9R0A1; experimental; PMID:26666914); Clic1, Chloride intracellular channel protein 1 (Q9Z1Q5; by similarity)
- Rattus norvegicus (Rat): Slc1a5, Neutral amino acid transporter B(0) (D3ZJ25; experimental; PMID:10698697); Clcn1, Chloride channel protein 1 (P35524; experimental; PMID:9565403); Clcn2, Chloride channel protein 2 (P35525; by similarity); Clic1, Chloride intracellular channel protein 1 (Q6MG61; by similarity); Clic4, Chloride intracellular channel protein 4 (Q9Z0W7; experimental; PMID:17453412)
- Bos taurus (Bovine): SLC1A4, Neutral amino acid transporter A (A2VDL4; by similarity); CLIC1, Chloride intracellular channel protein 1 (Q5E9B7; by similarity); SLC1A5, Neutral amino acid transporter B(0) (Q95JC7; by similarity); CLIC4, Chloride intracellular channel protein 4 (Q9XSA7; by similarity)
- Canis lupus familiaris (Dog) (Canis familiaris): CLCN1, Chloride channel protein 1 (Q9MZT1; by similarity)
- Cavia porcellus (Guinea pig): CLCN2, Chloride channel protein 2 (Q9WU45; by similarity)
- Macaca fascicularis (Crab-eating macaque) (Cynomolgus monkey): SLC1A5, Neutral amino acid transporter B(0) (Q4R8W8; by similarity)
- Oryctolagus cuniculus (Rabbit): SLC1A5, Neutral amino acid transporter B(0) (O19105; by similarity); CLCN2, Chloride channel protein 2 (P51789; by similarity); SLC26A7, Anion exchange transporter (Q8HY59; by similarity); CLIC1, Chloride intracellular channel protein 1 (Q95MF9; by similarity)
- Pongo abelii (Sumatran orangutan) (Pongo pygmaeus abelii): CLIC4, Chloride intracellular channel protein 4 (Q5R957; by similarity); SLC26A7, Anion exchange transporter (Q5RAL2; by similarity)
- Sus scrofa (Pig): CLDN17, Claudin-17 (C3VMW3; by similarity); CLIC1, Chloride intracellular channel protein 1 (Q29238; by similarity)

Literature: PMID:8910405, PMID:15107471, PMID:32726161, PMID:10698697
